Cellulose (part 7 of 17)
Mus musculus, Comparative Toxicogenomics Database, MeSH D002482

- [perfluorooctane sulfonic acid co-treated with Cellulose] results in decreased expression of GRIA3 mRNA (PMID 36331819)
- [perfluorooctane sulfonic acid co-treated with Cellulose] results in decreased expression of GRIN3B mRNA (PMID 36331819)
- [perfluorooctane sulfonic acid co-treated with Cellulose] results in increased expression of GRINA mRNA (PMID 36331819)
- [perfluorooctane sulfonic acid co-treated with Cellulose] results in increased expression of GRM8 mRNA (PMID 36331819)
- [perfluorooctane sulfonic acid co-treated with Cellulose] results in increased expression of GRPEL1 mRNA (PMID 36331819)
- [perfluorooctane sulfonic acid co-treated with Cellulose] results in decreased expression of GRPEL2 mRNA (PMID 36331819)
- [perfluorooctane sulfonic acid co-treated with Cellulose] results in increased expression of GRWD1 mRNA (PMID 36331819)
- [perfluorooctane sulfonic acid co-treated with Cellulose] results in decreased expression of GSDMD mRNA (PMID 36331819)
- [perfluorooctane sulfonic acid co-treated with Cellulose] results in increased expression of GSKIP mRNA (PMID 36331819)
- [perfluorooctane sulfonic acid co-treated with Cellulose] results in increased expression of GSN mRNA (PMID 36331819)
- [perfluorooctane sulfonic acid co-treated with Cellulose] results in increased expression of GSR mRNA (PMID 36331819)
- [perfluorooctane sulfonic acid co-treated with Cellulose] results in increased expression of GSS mRNA (PMID 36331819)
- [perfluorooctane sulfonic acid co-treated with Cellulose] results in increased expression of GSTA1 mRNA (PMID 36331819)
- [perfluorooctane sulfonic acid co-treated with Cellulose] results in increased expression of GSTA2 mRNA (PMID 36331819)
- [perfluorooctane sulfonic acid co-treated with Cellulose] results in increased expression of GSTA4 mRNA (PMID 36331819)
- [perfluorooctane sulfonic acid co-treated with Cellulose] results in increased expression of GSTA5 mRNA (PMID 36331819)
- [perfluorooctane sulfonic acid co-treated with Cellulose] results in increased expression of GSTM1 mRNA (PMID 36331819)
- [perfluorooctane sulfonic acid co-treated with Cellulose] results in increased expression of GSTM2 mRNA (PMID 36331819)
- [perfluorooctane sulfonic acid co-treated with Cellulose] results in increased expression of GSTM2-PS1 mRNA (PMID 36331819)
- [perfluorooctane sulfonic acid co-treated with Cellulose] results in increased expression of GSTM3 mRNA (PMID 36331819)
- [perfluorooctane sulfonic acid co-treated with Cellulose] results in increased expression of GSTM4 mRNA (PMID 36331819)
- [perfluorooctane sulfonic acid co-treated with Cellulose] results in increased expression of GSTM5 mRNA (PMID 36331819)
- [perfluorooctane sulfonic acid co-treated with Cellulose] results in increased expression of GSTM6 mRNA (PMID 36331819)
- [perfluorooctane sulfonic acid co-treated with Cellulose] results in increased expression of GSTM7 mRNA (PMID 36331819)
- [perfluorooctane sulfonic acid co-treated with Cellulose] results in increased expression of GSTO1 mRNA (PMID 36331819)
- [perfluorooctane sulfonic acid co-treated with Cellulose] results in increased expression of GSTT1 mRNA (PMID 36331819)
- [perfluorooctane sulfonic acid co-treated with Cellulose] results in increased expression of GSTT2 mRNA (PMID 36331819)
- [perfluorooctane sulfonic acid co-treated with Cellulose] results in increased expression of GSTT3 mRNA (PMID 36331819)
- [perfluorooctane sulfonic acid co-treated with Cellulose] results in decreased expression of GSTZ1 mRNA (PMID 36331819)
- [perfluorooctane sulfonic acid co-treated with Cellulose] results in decreased expression of GTDC1 mRNA (PMID 36331819)
- [perfluorooctane sulfonic acid co-treated with Cellulose] results in decreased expression of GTF2E2 mRNA (PMID 36331819)
- [perfluorooctane sulfonic acid co-treated with Cellulose] results in increased expression of GTF2F2 mRNA (PMID 36331819)
- [perfluorooctane sulfonic acid co-treated with Cellulose] results in increased expression of GTF2H5 mRNA (PMID 36331819)
- [perfluorooctane sulfonic acid co-treated with Cellulose] results in decreased expression of GTF2I mRNA (PMID 36331819)
- [perfluorooctane sulfonic acid co-treated with Cellulose] results in decreased expression of GTF3A mRNA (PMID 36331819)
- [perfluorooctane sulfonic acid co-treated with Cellulose] results in decreased expression of GTF3C1 mRNA (PMID 36331819)
- [perfluorooctane sulfonic acid co-treated with Cellulose] results in decreased expression of GTF3C4 mRNA (PMID 36331819)
- [perfluorooctane sulfonic acid co-treated with Cellulose] results in increased expression of GTPBP2 mRNA (PMID 36331819)
- [perfluorooctane sulfonic acid co-treated with Cellulose] results in increased expression of GTPBP3 mRNA (PMID 36331819)
- [perfluorooctane sulfonic acid co-treated with Cellulose] results in decreased expression of GT(ROSA)26SOR mRNA (PMID 36331819)
- [perfluorooctane sulfonic acid co-treated with Cellulose] results in increased expression of GTSE1 mRNA (PMID 36331819)
- [perfluorooctane sulfonic acid co-treated with Cellulose] results in decreased expression of GUCD1 mRNA (PMID 36331819)
- [perfluorooctane sulfonic acid co-treated with Cellulose] results in decreased expression of GULO mRNA (PMID 36331819)
- [perfluorooctane sulfonic acid co-treated with Cellulose] results in decreased expression of GUSB mRNA (PMID 36331819)
- [perfluorooctane sulfonic acid co-treated with Cellulose] results in increased expression of GYG1 mRNA (PMID 36331819)
- [perfluorooctane sulfonic acid co-treated with Cellulose] results in increased expression of GYPC mRNA (PMID 36331819)
- [perfluorooctane sulfonic acid co-treated with Cellulose] results in decreased expression of GYS2 mRNA (PMID 36331819)
- [perfluorooctane sulfonic acid co-treated with Cellulose] results in increased expression of H19 mRNA (PMID 36331819)
- [perfluorooctane sulfonic acid co-treated with Cellulose] results in decreased expression of H1F0 mRNA (PMID 36331819)
- [perfluorooctane sulfonic acid co-treated with Cellulose] results in increased expression of H1F4 mRNA (PMID 36331819)
- [perfluorooctane sulfonic acid co-treated with Cellulose] results in increased expression of H2-AA mRNA (PMID 36331819)
- [perfluorooctane sulfonic acid co-treated with Cellulose] results in increased expression of H2-AB1 mRNA (PMID 36331819)
- [perfluorooctane sulfonic acid co-treated with Cellulose] results in increased expression of H2AX mRNA (PMID 36331819)
- [perfluorooctane sulfonic acid co-treated with Cellulose] results in increased expression of H2-DMA mRNA (PMID 36331819)
- [perfluorooctane sulfonic acid co-treated with Cellulose] results in increased expression of H2-EB1 mRNA (PMID 36331819)
- [perfluorooctane sulfonic acid co-treated with Cellulose] results in decreased expression of H2-K1 mRNA (PMID 36331819)
- [perfluorooctane sulfonic acid co-treated with Cellulose] results in decreased expression of H2-Q7 mRNA (PMID 36331819)
- [perfluorooctane sulfonic acid co-treated with Cellulose] results in decreased expression of H2-T23 mRNA (PMID 36331819)
- [perfluorooctane sulfonic acid co-treated with Cellulose] results in increased expression of H2-T-PS mRNA (PMID 36331819)
- [perfluorooctane sulfonic acid co-treated with Cellulose] results in increased expression of H4C18 mRNA (PMID 36331819)
- [perfluorooctane sulfonic acid co-treated with Cellulose] results in increased expression of H4C8 mRNA (PMID 36331819)
- [perfluorooctane sulfonic acid co-treated with Cellulose] results in decreased expression of H6PD mRNA (PMID 36331819)
- [perfluorooctane sulfonic acid co-treated with Cellulose] results in decreased expression of HABP2 mRNA (PMID 36331819)
- [perfluorooctane sulfonic acid co-treated with Cellulose] results in increased expression of HACD1 mRNA (PMID 36331819)
- [perfluorooctane sulfonic acid co-treated with Cellulose] results in increased expression of HACD2 mRNA (PMID 36331819)
- [perfluorooctane sulfonic acid co-treated with Cellulose] results in decreased expression of HACD3 mRNA (PMID 36331819)
- [perfluorooctane sulfonic acid co-treated with Cellulose] results in increased expression of HADH mRNA (PMID 36331819)
- [perfluorooctane sulfonic acid co-treated with Cellulose] results in increased expression of HAL mRNA (PMID 36331819)
- [perfluorooctane sulfonic acid co-treated with Cellulose] results in decreased expression of HAMP mRNA (PMID 36331819)
- [perfluorooctane sulfonic acid co-treated with Cellulose] results in increased expression of HAMP2 mRNA (PMID 36331819)
- [perfluorooctane sulfonic acid co-treated with Cellulose] results in decreased expression of HAO1 mRNA (PMID 36331819)
- [perfluorooctane sulfonic acid co-treated with Cellulose] results in decreased expression of HAP1 mRNA (PMID 36331819)
- [perfluorooctane sulfonic acid co-treated with Cellulose] results in increased expression of HAT1 mRNA (PMID 36331819)
- [perfluorooctane sulfonic acid co-treated with Cellulose] results in increased expression of HAUS2 mRNA (PMID 36331819)
- [perfluorooctane sulfonic acid co-treated with Cellulose] results in increased expression of HAUS7 mRNA (PMID 36331819)
- [perfluorooctane sulfonic acid co-treated with Cellulose] results in increased expression of HAUS8 mRNA (PMID 36331819)
- [perfluorooctane sulfonic acid co-treated with Cellulose] results in increased expression of HAVCR2 mRNA (PMID 36331819)
- [perfluorooctane sulfonic acid co-treated with Cellulose] results in increased expression of HBA-A1 mRNA (PMID 36331819)
- [perfluorooctane sulfonic acid co-treated with Cellulose] results in increased expression of HBA-A2 mRNA (PMID 36331819)
- [perfluorooctane sulfonic acid co-treated with Cellulose] results in increased expression of HBB-BS mRNA (PMID 36331819)
- [perfluorooctane sulfonic acid co-treated with Cellulose] results in increased expression of HBB-BT mRNA (PMID 36331819)
- [perfluorooctane sulfonic acid co-treated with Cellulose] results in decreased expression of HBP1 mRNA (PMID 36331819)
- [perfluorooctane sulfonic acid co-treated with Cellulose] results in decreased expression of HC mRNA (PMID 36331819)
- [perfluorooctane sulfonic acid co-treated with Cellulose] results in decreased expression of HCN3 mRNA (PMID 36331819)
- [perfluorooctane sulfonic acid co-treated with Cellulose] results in decreased expression of HCRTR2 mRNA (PMID 36331819)
- [perfluorooctane sulfonic acid co-treated with Cellulose] results in increased expression of HDAC2 mRNA (PMID 36331819)
- [perfluorooctane sulfonic acid co-treated with Cellulose] results in increased expression of HDAC3 mRNA (PMID 36331819)
- [perfluorooctane sulfonic acid co-treated with Cellulose] results in increased expression of HDDC2 mRNA (PMID 36331819)
- [perfluorooctane sulfonic acid co-treated with Cellulose] results in decreased expression of HDLBP mRNA (PMID 36331819)
- [perfluorooctane sulfonic acid co-treated with Cellulose] results in decreased expression of HEATR1 mRNA (PMID 36331819)
- [perfluorooctane sulfonic acid co-treated with Cellulose] results in decreased expression of HEATR5B mRNA (PMID 36331819)
- [perfluorooctane sulfonic acid co-treated with Cellulose] results in decreased expression of HECA mRNA (PMID 36331819)
- [perfluorooctane sulfonic acid co-treated with Cellulose] results in decreased expression of HECTD1 mRNA (PMID 36331819)
- [perfluorooctane sulfonic acid co-treated with Cellulose] results in decreased expression of HECTD2OS mRNA (PMID 36331819)
- [perfluorooctane sulfonic acid co-treated with Cellulose] results in decreased expression of HELB mRNA (PMID 36331819)
- [perfluorooctane sulfonic acid co-treated with Cellulose] results in decreased expression of HELZ2 mRNA (PMID 36331819)
- [perfluorooctane sulfonic acid co-treated with Cellulose] results in decreased expression of HES1 mRNA (PMID 36331819)
- [perfluorooctane sulfonic acid co-treated with Cellulose] results in decreased expression of HES6 mRNA (PMID 36331819)
- [perfluorooctane sulfonic acid co-treated with Cellulose] results in increased expression of HEXA mRNA (PMID 36331819)
- [perfluorooctane sulfonic acid co-treated with Cellulose] results in increased expression of HEXB mRNA (PMID 36331819)
- [perfluorooctane sulfonic acid co-treated with Cellulose] results in decreased expression of HEXIM1 mRNA (PMID 36331819)
- [perfluorooctane sulfonic acid co-treated with Cellulose] results in decreased expression of HGD mRNA (PMID 36331819)
- [perfluorooctane sulfonic acid co-treated with Cellulose] results in decreased expression of HGFAC mRNA (PMID 36331819)
- [perfluorooctane sulfonic acid co-treated with Cellulose] results in increased expression of HGH1 mRNA (PMID 36331819)
- [perfluorooctane sulfonic acid co-treated with Cellulose] results in decreased expression of HHIP mRNA (PMID 36331819)
- [perfluorooctane sulfonic acid co-treated with Cellulose] results in increased expression of HIBADH mRNA (PMID 36331819)
- [perfluorooctane sulfonic acid co-treated with Cellulose] results in increased expression of HIBCH mRNA (PMID 36331819)
- [perfluorooctane sulfonic acid co-treated with Cellulose] results in decreased expression of HIF1AN mRNA (PMID 36331819)
- [perfluorooctane sulfonic acid co-treated with Cellulose] results in increased expression of HINT1 mRNA (PMID 36331819)
- [perfluorooctane sulfonic acid co-treated with Cellulose] results in increased expression of HINT2 mRNA (PMID 36331819)
- [perfluorooctane sulfonic acid co-treated with Cellulose] results in decreased expression of HIP1R mRNA (PMID 36331819)
- [perfluorooctane sulfonic acid co-treated with Cellulose] results in increased expression of HIST1H4A mRNA (PMID 36331819)
- [perfluorooctane sulfonic acid co-treated with Cellulose] results in decreased expression of HIVEP2 mRNA (PMID 36331819)
- [perfluorooctane sulfonic acid co-treated with Cellulose] results in increased expression of HJV mRNA (PMID 36331819)
- [perfluorooctane sulfonic acid co-treated with Cellulose] results in decreased expression of HLF mRNA (PMID 36331819)
- [perfluorooctane sulfonic acid co-treated with Cellulose] results in increased expression of HMCES mRNA (PMID 36331819)
- [perfluorooctane sulfonic acid co-treated with Cellulose] results in increased expression of HMGB2 mRNA (PMID 36331819)
- [perfluorooctane sulfonic acid co-treated with Cellulose] results in increased expression of HMGCL mRNA (PMID 36331819)
- [perfluorooctane sulfonic acid co-treated with Cellulose] results in increased expression of HMGN1 mRNA (PMID 36331819)
- [perfluorooctane sulfonic acid co-treated with Cellulose] results in increased expression of HMGN2 mRNA (PMID 36331819)
- [perfluorooctane sulfonic acid co-treated with Cellulose] results in decreased expression of HMGN5 mRNA (PMID 36331819)
- [perfluorooctane sulfonic acid co-treated with Cellulose] results in decreased expression of HMGXB3 mRNA (PMID 36331819)
- [perfluorooctane sulfonic acid co-treated with Cellulose] results in decreased expression of HMGXB4 mRNA (PMID 36331819)
- [perfluorooctane sulfonic acid co-treated with Cellulose] results in increased expression of HMMR mRNA (PMID 36331819)
- [perfluorooctane sulfonic acid co-treated with Cellulose] results in increased expression of HMOX1 mRNA (PMID 36331819)
- [perfluorooctane sulfonic acid co-treated with Cellulose] results in increased expression of HNF1AOS1 mRNA (PMID 36331819)
- [perfluorooctane sulfonic acid co-treated with Cellulose] results in decreased expression of HNF4A mRNA (PMID 36331819)
- [perfluorooctane sulfonic acid co-treated with Cellulose] results in decreased expression of HNRNPA2B1 mRNA (PMID 36331819)
- [perfluorooctane sulfonic acid co-treated with Cellulose] results in decreased expression of HNRNPDL mRNA (PMID 36331819)
- [perfluorooctane sulfonic acid co-treated with Cellulose] results in decreased expression of HNRNPH1 mRNA (PMID 36331819)
- [perfluorooctane sulfonic acid co-treated with Cellulose] results in decreased expression of HNRNPH2 mRNA (PMID 36331819)
- [perfluorooctane sulfonic acid co-treated with Cellulose] results in decreased expression of HNRNPM mRNA (PMID 36331819)
- [perfluorooctane sulfonic acid co-treated with Cellulose] results in decreased expression of HNRNPR mRNA (PMID 36331819)
- [perfluorooctane sulfonic acid co-treated with Cellulose] results in decreased expression of HNRNPUL2 mRNA (PMID 36331819)
- [perfluorooctane sulfonic acid co-treated with Cellulose] results in decreased expression of HOMER2 mRNA (PMID 36331819)
- [perfluorooctane sulfonic acid co-treated with Cellulose] results in decreased expression of HOMEZ mRNA (PMID 36331819)
- [perfluorooctane sulfonic acid co-treated with Cellulose] results in decreased expression of HOOK1 mRNA (PMID 36331819)
- [perfluorooctane sulfonic acid co-treated with Cellulose] results in increased expression of HOOK2 mRNA (PMID 36331819)
- [perfluorooctane sulfonic acid co-treated with Cellulose] results in decreased expression of HOOK3 mRNA (PMID 36331819)
- [perfluorooctane sulfonic acid co-treated with Cellulose] results in decreased expression of HOPX mRNA (PMID 36331819)
- [perfluorooctane sulfonic acid co-treated with Cellulose] results in decreased expression of HPD mRNA (PMID 36331819)
- [perfluorooctane sulfonic acid co-treated with Cellulose] results in decreased expression of HPN mRNA (PMID 36331819)
- [perfluorooctane sulfonic acid co-treated with Cellulose] results in increased expression of HPRT1 mRNA (PMID 36331819)
- [perfluorooctane sulfonic acid co-treated with Cellulose] results in increased expression of HRG mRNA (PMID 36331819)
- [perfluorooctane sulfonic acid co-treated with Cellulose] results in increased expression of HRK mRNA (PMID 36331819)
- [perfluorooctane sulfonic acid co-treated with Cellulose] results in decreased expression of HS3ST3B1 mRNA (PMID 36331819)
- [perfluorooctane sulfonic acid co-treated with Cellulose] results in decreased expression of HS3ST6 mRNA (PMID 36331819)
- [perfluorooctane sulfonic acid co-treated with Cellulose] results in decreased expression of HS6ST1 mRNA (PMID 36331819)
- [perfluorooctane sulfonic acid co-treated with Cellulose] results in decreased expression of HSBP1L1 mRNA (PMID 36331819)
- [perfluorooctane sulfonic acid co-treated with Cellulose] results in increased expression of HSCB mRNA (PMID 36331819)
- [perfluorooctane sulfonic acid co-treated with Cellulose] results in decreased expression of HSD11B1 mRNA (PMID 36331819)
- [perfluorooctane sulfonic acid co-treated with Cellulose] results in increased expression of HSD17B11 mRNA (PMID 36331819)
- [perfluorooctane sulfonic acid co-treated with Cellulose] results in increased expression of HSD17B13 mRNA (PMID 36331819)
- [perfluorooctane sulfonic acid co-treated with Cellulose] results in increased expression of HSD17B4 mRNA (PMID 36331819)
- [perfluorooctane sulfonic acid co-treated with Cellulose] results in increased expression of HSD17B6 mRNA (PMID 36331819)
- [perfluorooctane sulfonic acid co-treated with Cellulose] results in decreased expression of HSD17B7 mRNA (PMID 36331819)
- [perfluorooctane sulfonic acid co-treated with Cellulose] results in increased expression of HSD3B3 mRNA (PMID 36331819)
- [perfluorooctane sulfonic acid co-treated with Cellulose] results in decreased expression of HSD3B5 mRNA (PMID 36331819)
- [perfluorooctane sulfonic acid co-treated with Cellulose] results in decreased expression of HSDL2 mRNA (PMID 36331819)
- [perfluorooctane sulfonic acid co-treated with Cellulose] results in decreased expression of HSF2 mRNA (PMID 36331819)
- [perfluorooctane sulfonic acid co-treated with Cellulose] results in increased expression of HSF4 mRNA (PMID 36331819)
- [perfluorooctane sulfonic acid co-treated with Cellulose] results in increased expression of HSP90AA1 mRNA (PMID 36331819)
- [perfluorooctane sulfonic acid co-treated with Cellulose] results in increased expression of HSP90AB1 mRNA (PMID 36331819)
- [perfluorooctane sulfonic acid co-treated with Cellulose] results in decreased expression of HSP90B1 mRNA (PMID 36331819)
- [perfluorooctane sulfonic acid co-treated with Cellulose] results in increased expression of HSPA4L mRNA (PMID 36331819)
- [perfluorooctane sulfonic acid co-treated with Cellulose] results in decreased expression of HSPA5 mRNA (PMID 36331819)
- [perfluorooctane sulfonic acid co-treated with Cellulose] results in increased expression of HSPA9 mRNA (PMID 36331819)
- [perfluorooctane sulfonic acid co-treated with Cellulose] results in increased expression of HSPB1 mRNA (PMID 36331819)
- [perfluorooctane sulfonic acid co-treated with Cellulose] results in increased expression of HSPBAP1 mRNA (PMID 36331819)
- [perfluorooctane sulfonic acid co-treated with Cellulose] results in increased expression of HSPD1 mRNA (PMID 36331819)
- [perfluorooctane sulfonic acid co-treated with Cellulose] results in increased expression of HSPD1-PS3 mRNA (PMID 36331819)
- [perfluorooctane sulfonic acid co-treated with Cellulose] results in increased expression of HSPE1 mRNA (PMID 36331819)
- [perfluorooctane sulfonic acid co-treated with Cellulose] results in decreased expression of HSPH1 mRNA (PMID 36331819)
- [perfluorooctane sulfonic acid co-treated with Cellulose] results in increased expression of HTATIP2 mRNA (PMID 36331819)
- [perfluorooctane sulfonic acid co-treated with Cellulose] results in increased expression of HTRA3 mRNA (PMID 36331819)
- [perfluorooctane sulfonic acid co-treated with Cellulose] results in decreased expression of HTRA4 mRNA (PMID 36331819)
- [perfluorooctane sulfonic acid co-treated with Cellulose] results in decreased expression of HYAL1 mRNA (PMID 36331819)
- [perfluorooctane sulfonic acid co-treated with Cellulose] results in decreased expression of HYAL2 mRNA (PMID 36331819)
- [perfluorooctane sulfonic acid co-treated with Cellulose] results in decreased expression of HYKK mRNA (PMID 36331819)
- [perfluorooctane sulfonic acid co-treated with Cellulose] results in decreased expression of HYOU1 mRNA (PMID 36331819)
- [perfluorooctane sulfonic acid co-treated with Cellulose] results in decreased expression of IAH1 mRNA (PMID 36331819)
- [perfluorooctane sulfonic acid co-treated with Cellulose] results in increased expression of ICAM1 mRNA (PMID 36331819)
- [perfluorooctane sulfonic acid co-treated with Cellulose] results in decreased expression of ICE2 mRNA (PMID 36331819)
- [perfluorooctane sulfonic acid co-treated with Cellulose] results in decreased expression of ID1 mRNA (PMID 36331819)
- [perfluorooctane sulfonic acid co-treated with Cellulose] results in decreased expression of ID2 mRNA (PMID 36331819)
- [perfluorooctane sulfonic acid co-treated with Cellulose] results in decreased expression of ID3 mRNA (PMID 36331819)
- [perfluorooctane sulfonic acid co-treated with Cellulose] results in increased expression of ID4 mRNA (PMID 36331819)
- [perfluorooctane sulfonic acid co-treated with Cellulose] results in increased expression of IDE mRNA (PMID 36331819)
- [perfluorooctane sulfonic acid co-treated with Cellulose] results in increased expression of IDH1 mRNA (PMID 36331819)
- [perfluorooctane sulfonic acid co-treated with Cellulose] results in increased expression of IDH2 mRNA (PMID 36331819)
- [perfluorooctane sulfonic acid co-treated with Cellulose] results in decreased expression of IDH3A mRNA (PMID 36331819)
- [perfluorooctane sulfonic acid co-treated with Cellulose] results in increased expression of IDH3B mRNA (PMID 36331819)
- [perfluorooctane sulfonic acid co-treated with Cellulose] results in increased expression of IDH3G mRNA (PMID 36331819)
- [perfluorooctane sulfonic acid co-treated with Cellulose] results in decreased expression of IER2 mRNA (PMID 36331819)
- [perfluorooctane sulfonic acid co-treated with Cellulose] results in increased expression of IER3 mRNA (PMID 36331819)
- [perfluorooctane sulfonic acid co-treated with Cellulose] results in increased expression of IER5 mRNA (PMID 36331819)
- [perfluorooctane sulfonic acid co-treated with Cellulose] results in decreased expression of IFI27 mRNA (PMID 36331819)
- [perfluorooctane sulfonic acid co-treated with Cellulose] results in increased expression of IFI27L2B mRNA (PMID 36331819)
- [perfluorooctane sulfonic acid co-treated with Cellulose] results in increased expression of IFI30 mRNA (PMID 36331819)
- [perfluorooctane sulfonic acid co-treated with Cellulose] results in decreased expression of IFIH1 mRNA (PMID 36331819)
- [perfluorooctane sulfonic acid co-treated with Cellulose] results in decreased expression of IFIT1 mRNA (PMID 36331819)
- [perfluorooctane sulfonic acid co-treated with Cellulose] results in decreased expression of IFITM2 mRNA (PMID 36331819)
- [perfluorooctane sulfonic acid co-treated with Cellulose] results in decreased expression of IFITM3 mRNA (PMID 36331819)
- [perfluorooctane sulfonic acid co-treated with Cellulose] results in increased expression of IFNAR2 mRNA (PMID 36331819)
- [perfluorooctane sulfonic acid co-treated with Cellulose] results in increased expression of IFNGR2 mRNA (PMID 36331819)
- [perfluorooctane sulfonic acid co-treated with Cellulose] results in increased expression of IFRD2 mRNA (PMID 36331819)
- [perfluorooctane sulfonic acid co-treated with Cellulose] results in decreased expression of IFT140 mRNA (PMID 36331819)
- [perfluorooctane sulfonic acid co-treated with Cellulose] results in decreased expression of IFT20 mRNA (PMID 36331819)
- [perfluorooctane sulfonic acid co-treated with Cellulose] results in increased expression of IFT43 mRNA (PMID 36331819)
- [perfluorooctane sulfonic acid co-treated with Cellulose] results in increased expression of IFT52 mRNA (PMID 36331819)
- [perfluorooctane sulfonic acid co-treated with Cellulose] results in decreased expression of IGF1 mRNA (PMID 36331819)
- [perfluorooctane sulfonic acid co-treated with Cellulose] results in increased expression of IGF2R mRNA (PMID 36331819)
- [perfluorooctane sulfonic acid co-treated with Cellulose] results in decreased expression of IGFALS mRNA (PMID 36331819)
- [perfluorooctane sulfonic acid co-treated with Cellulose] results in increased expression of IGFBP2 mRNA (PMID 36331819)
- [perfluorooctane sulfonic acid co-treated with Cellulose] results in decreased expression of IGFBP4 mRNA (PMID 36331819)
- [perfluorooctane sulfonic acid co-treated with Cellulose] results in decreased expression of IGFBP5 mRNA (PMID 36331819)
- [perfluorooctane sulfonic acid co-treated with Cellulose] results in increased expression of IGFBP7 mRNA (PMID 36331819)
- [perfluorooctane sulfonic acid co-treated with Cellulose] results in decreased expression of IGIP mRNA (PMID 36331819)
- [perfluorooctane sulfonic acid co-treated with Cellulose] results in decreased expression of IGSF21 mRNA (PMID 36331819)
- [perfluorooctane sulfonic acid co-treated with Cellulose] results in decreased expression of IGTP mRNA (PMID 36331819)
- [perfluorooctane sulfonic acid co-treated with Cellulose] results in decreased expression of IHH mRNA (PMID 36331819)
- [perfluorooctane sulfonic acid co-treated with Cellulose] results in decreased expression of IIGP1 mRNA (PMID 36331819)
- [perfluorooctane sulfonic acid co-treated with Cellulose] results in decreased expression of IKBKB mRNA (PMID 36331819)
- [perfluorooctane sulfonic acid co-treated with Cellulose] results in increased expression of IKBKE mRNA (PMID 36331819)
- [perfluorooctane sulfonic acid co-treated with Cellulose] results in decreased expression of IKZF4 mRNA (PMID 36331819)
- [perfluorooctane sulfonic acid co-treated with Cellulose] results in increased expression of IL10RB mRNA (PMID 36331819)
- [perfluorooctane sulfonic acid co-treated with Cellulose] results in decreased expression of IL11RA1 mRNA (PMID 36331819)
- [perfluorooctane sulfonic acid co-treated with Cellulose] results in decreased expression of IL15RA mRNA (PMID 36331819)
- [perfluorooctane sulfonic acid co-treated with Cellulose] results in decreased expression of IL17RA mRNA (PMID 36331819)
- [perfluorooctane sulfonic acid co-treated with Cellulose] results in increased expression of IL17RB mRNA (PMID 36331819)
- [perfluorooctane sulfonic acid co-treated with Cellulose] results in decreased expression of IL18 mRNA (PMID 36331819)
- [perfluorooctane sulfonic acid co-treated with Cellulose] results in decreased expression of IL1RAP mRNA (PMID 36331819)
- [perfluorooctane sulfonic acid co-treated with Cellulose] results in increased expression of IL1RN mRNA (PMID 36331819)
- [perfluorooctane sulfonic acid co-treated with Cellulose] results in increased expression of IL3RA mRNA (PMID 36331819)
- [perfluorooctane sulfonic acid co-treated with Cellulose] results in decreased expression of IL6RA mRNA (PMID 36331819)
- [perfluorooctane sulfonic acid co-treated with Cellulose] results in decreased expression of IL6ST mRNA (PMID 36331819)
